Organism: Homo sapiens
Specific function: May be involved in N-glycosylation through its association with N-oligosaccharyl transferase. May be involved in Mg(2+) transport in epithelial cells.

## Gene Ontology
Biological process: protein N-linked glycosylation; cognition
Cellular component: oligosaccharyltransferase complex; integral to plasma membrane
Molecular function: magnesium ion transmembrane transporter activity

Protein: Magnesium transporter protein 1 (gene MAGT1, UniProt Q9H0U3, HMDBP11812, locus Xq21.1); also called MagT1, Implantation-associated protein, IAP